microRNA: hsa-miR-200b-5p
Species: Homo sapiens
Database: miRTarBase
Content: experimentally tested microRNA to target interactions; genes are those of the organism named

Repressed targets with strong evidence (4):
- ATG12 (autophagy related 12): Luciferase reporter assay, qRT-PCR, Western blot; PMID 26416454
- KLF6 (KLF transcription factor 6): ELISA, Luciferase reporter assay, Western blotting (site ACUCCCUUUACAUGUCAGUAUUU); PMID 34078414
- PROM1 (prominin 1): Luciferase reporter assay; PMID 28362995
- RHOA (ras homolog family member A): Immunofluorescence, Luciferase reporter assay, qRT-PCR, Western blot; PMID 25909223

Weak evidence from HITS-CLIP, PMID 19536157 (4):
- COBLL1 (cordon-bleu WH2 repeat protein like 1)
- GRHL1 (grainyhead like transcription factor 1)
- CKS2 (CDC28 protein kinase regulatory subunit 2)
- SOX17 (SRY-box transcription factor 17)

Weak evidence from HITS-CLIP, PMID 21572407 (1):
HHIP

Weak evidence from HITS-CLIP, PMID 23313552 (5):
- CPS1 (carbamoyl-phosphate synthase 1)
- KLF10 (KLF transcription factor 10)
- SKIL (SKI like proto-oncogene)
- SOD2 (superoxide dismutase 2)
- SRXN1 (sulfiredoxin 1)

Weak evidence from HITS-CLIP, PMID 23824327 (8):
- ZMAT4 (zinc finger matrin-type 4)
- IGF2BP1 (insulin like growth factor 2 mRNA binding protein 1)
- PLAG1 (PLAG1 zinc finger)
- SLC5A8 (solute carrier family 5 member 8)
- YAE1 (YAE1 maturation factor of ABCE1)
- PLEKHG7 (pleckstrin homology and RhoGEF domain containing G7)
- APOL6 (apolipoprotein L6)
- WNT16 (Wnt family member 16)

Weak evidence from PAR-CLIP, PMID 20371350 (6):
- BICRA (BRD4 interacting chromatin remodeling complex associated protein)
- PPA1 (inorganic pyrophosphatase 1)
- THAP5 (THAP domain containing 5)
- ZNF254 (zinc finger protein 254)
- ZNF431 (zinc finger protein 431)
- ZNF675 (zinc finger protein 675)

Weak evidence from PAR-CLIP, PMID 21572407 (4):
ZNF639, PMEPA1, WWTR1, OTX1

Weak evidence from PAR-CLIP, PMID 22012620 (2):
- IL12RB2 (interleukin 12 receptor subunit beta 2)
- ZNF138 (zinc finger protein 138)

Weak evidence from PAR-CLIP, PMID 22100165 (6):
- ATAD5 (ATPase family AAA domain containing 5)
- FCHO2 (FCH and mu domain containing endocytic adaptor 2)
- GRPEL2 (GrpE like 2, mitochondrial)
- OLA1 (Obg like ATPase 1)
- TMT1A (thiol methyltransferase 1A)
- ZNF99 (zinc finger protein 99)

Weak evidence from PAR-CLIP, PMID 22291592 (1):
XBP1P1

Weak evidence from PAR-CLIP, PMID 23446348 (7):
CDCA4 CEBPG CYP4F11 IFTAP SUB1 ZNF117 ZNF90

Weak evidence from PAR-CLIP, PMID 23592263 (4):
CS, FOXC1, RGL2, UHMK1

Weak evidence from PAR-CLIP, PMID 24398324 (1):
- CLIP1 (CAP-Gly domain containing linker protein 1)

Weak evidence from PAR-CLIP, PMID 26701625 (1):
- ALDOA (aldolase, fructose-bisphosphate A)

Weak evidence from PAR-CLIP, PMID 27292025 (2):
MDM4, STAR
